MNXR192998: reaction in the MetaNetX namespace

Reaction: UDP + MMFT-9 + H(+) = (beta-D-glucosyl)6-(1->4)-2-O-methyl-beta-D-glucosyl-(1->4)-beta-D-glucosyl-O-mycofactocinone + UDP-alpha-D-glucose
Mass and charge balanced.
Compounds:
- UDP (MNXM1102128; chebi:58223), C9H11N2O12P2, charge -3, SMILES O=C1C=CN([C@@H]2O[C@H](COP(=O)([O-])OP(=O)([O-])[O-])[C@@H](O)[C@H]2O)C(=O)N1
- MMFT-9 (MNXM1132282; metacycM:CPD-22890), C68H107NO48, charge 0, SMILES CO[C@H]1[C@H](O[C@H]2[C@H](O)[C@@H](O)[C@H](OC3=CC=C(CC4NC(=O)C(=O)C4(C)C)C=C3)O[C@@H]2CO)O[C@H](CO)[C@@H](O[C@@H]2O[C@H](CO)[C@@H](O[C@@H]3O[C@H](CO)[C@@H](O[C@@H]4O[C@H](CO)[C@@H](O[C@@H]5O[C@H](CO)[C@@H](O[C@@H]6O[C@H](CO)[C@@H](O[C@@H]7O[C@H](CO)[C@@H](O[C@@H]8O[C@H](CO)[C@@H](O)[C@H](O)[C@H]8O)[C@H](O)[C@H]7O)[C@H](O)[C@H]6O)[C@H](O)[C@H]5O)[C@H](O)[C@H]4O)[C@H](O)[C@H]3O)[C@H](O)[C@H]2O)[C@@H]1O
- H(+) (MNXM1; mnx:PROTON), H, charge 1, SMILES [H+]
- (beta-D-glucosyl)6-(1->4)-2-O-methyl-beta-D-glucosyl-(1->4)-beta-D-glucosyl-O-mycofactocinone (MNXM1119526; chebi:156523), C62H97NO43, charge 0, SMILES CO[C@H]1[C@H](O[C@H]2[C@H](O)[C@@H](O)[C@H](OC3=CC=C(CC4NC(=O)C(=O)C4(C)C)C=C3)O[C@@H]2CO)O[C@H](CO)[C@@H](O[C@@H]2O[C@H](CO)[C@@H](O[C@@H]3O[C@H](CO)[C@@H](O[C@@H]4O[C@H](CO)[C@@H](O[C@@H]5O[C@H](CO)[C@@H](O[C@@H]6O[C@H](CO)[C@@H](O[C@@H]7O[C@H](CO)[C@@H](O)[C@H](O)[C@H]7O)[C@H](O)[C@H]6O)[C@H](O)[C@H]5O)[C@H](O)[C@H]4O)[C@H](O)[C@H]3O)[C@H](O)[C@H]2O)[C@@H]1O
- UDP-alpha-D-glucose (MNXM1364019; chebi:58885), C15H22N2O17P2, charge -2, SMILES O=C1C=CN([C@@H]2O[C@H](COP(=O)([O-])OP(=O)([O-])O[C@H]3O[C@H](CO)[C@@H](O)[C@H](O)[C@H]3O)[C@@H](O)[C@H]2O)C(=O)N1
EC numbers: 2.4.1.M64

The same reaction in each source database:
- MetaCyc RXN-21260: UDP-alpha-D-glucose + MMFT-8 => MMFT-9 + UDP + H+
